Compound: 8-Hydroxy-3-chlorodibenzofuran
KEGG compound C15241
Also called: 7-Chloro-2-dibenzofuranol

Properties
Formula: C12H7ClO2
Exact mass: 218.0135
Mol weight: 218.6358

Cross-references
PubChem: 17396238
ChEBI: 79743
NIKKAJI: J2.791.376H
